Organism: Homo sapiens
Cofactors: 8 Magnesium, 4 Potassium
EC: 2.5.1.6
Copies in the complex: 4

## Function
Catalyzes the formation of S-adenosylmethionine from methionine and ATP.

Enzyme or complex: Methionine adenosyltransferase 1 (S-adenosylmethionine synthase isoform type-1, MAT1A, UniProt Q00266)